Organism: Homo sapiens

Regulation collected from pathway and interaction resources:
BIRC6+RPS27A complex activates [this gene product] [SIGNOR; PMID 34199813]
BIRC6+UBA52 complex activates [this gene product] [SIGNOR; PMID 34199813]
BIRC6+UBB complex activates [this gene product] [SIGNOR; PMID 34199813]
BIRC6+UBC complex activates [this gene product] [SIGNOR; PMID 34199813]
RPS27A+UBE2A complex activates [this gene product] [SIGNOR; PMID 34199813]
RPS27A+UBE2B complex activates [this gene product] [SIGNOR; PMID 34199813]
RPS27A+UBE2C complex activates [this gene product] [SIGNOR; PMID 34199813]
RPS27A+UBE2D1 complex activates [this gene product] [SIGNOR; PMID 34199813]
RPS27A+UBE2D2 complex activates [this gene product] [SIGNOR; PMID 34199813]
RPS27A+UBE2D3 complex activates [this gene product] [SIGNOR; PMID 34199813]
RPS27A+UBE2D4 complex activates [this gene product] [SIGNOR; PMID 34199813]
RPS27A+UBE2E1 complex activates [this gene product] [SIGNOR; PMID 34199813]
RPS27A+UBE2E2 complex activates [this gene product] [SIGNOR; PMID 34199813]
RPS27A+UBE2E3 complex activates [this gene product] [SIGNOR; PMID 34199813]
RPS27A+UBE2G1 complex activates [this gene product] [SIGNOR; PMID 34199813]
RPS27A+UBE2G2 complex activates [this gene product] [SIGNOR; PMID 34199813]
RPS27A+UBE2H complex activates [this gene product] [SIGNOR; PMID 34199813]
RPS27A+UBE2I complex activates [this gene product] [SIGNOR; PMID 34199813]
RPS27A+UBE2J1 complex activates [this gene product] [SIGNOR; PMID 34199813]
RPS27A+UBE2J2 complex activates [this gene product] [SIGNOR; PMID 34199813]
RPS27A+UBE2K complex activates [this gene product] [SIGNOR; PMID 34199813]
RPS27A+UBE2L3 complex activates [this gene product] [SIGNOR; PMID 34199813]
RPS27A+UBE2L5 complex activates [this gene product] [SIGNOR; PMID 34199813]
RPS27A+UBE2L6 complex activates [this gene product] [SIGNOR; PMID 34199813]
RPS27A+UBE2M complex activates [this gene product] [SIGNOR; PMID 34199813]
RPS27A+UBE2N complex activates [this gene product] [SIGNOR; PMID 34199813]
RPS27A+UBE2NL complex activates [this gene product] [SIGNOR; PMID 34199813]
RPS27A+UBE2Q1 complex activates [this gene product] [SIGNOR; PMID 34199813]
RPS27A+UBE2Q2 complex activates [this gene product] [SIGNOR; PMID 34199813]
RPS27A+UBE2R2 complex activates [this gene product] [SIGNOR; PMID 34199813]
RPS27A+UBE2S complex activates [this gene product] [SIGNOR; PMID 34199813]
RPS27A+UBE2T complex activates [this gene product] [SIGNOR; PMID 34199813]
RPS27A+UBE2U complex activates [this gene product] [SIGNOR; PMID 34199813]
RPS27A+UBE2V1 complex activates [this gene product] [SIGNOR; PMID 34199813]
RPS27A+UBE2V2 complex activates [this gene product] [SIGNOR; PMID 34199813]
RPS27A+UBE2W complex activates [this gene product] [SIGNOR; PMID 34199813]
RPS27A+UBE2Z complex activates [this gene product] [SIGNOR; PMID 34199813]
UBA52+UBE2A complex activates [this gene product] [SIGNOR; PMID 34199813]
UBA52+UBE2B complex activates [this gene product] [SIGNOR; PMID 34199813]
UBA52+UBE2C complex activates [this gene product] [SIGNOR; PMID 34199813]
UBA52+UBE2D1 complex activates [this gene product] [SIGNOR; PMID 34199813]
UBA52+UBE2D2 complex activates [this gene product] [SIGNOR; PMID 34199813]
UBA52+UBE2D3 complex activates [this gene product] [SIGNOR; PMID 34199813]
UBA52+UBE2D4 complex activates [this gene product] [SIGNOR; PMID 34199813]
UBA52+UBE2E1 complex activates [this gene product] [SIGNOR; PMID 34199813]
UBA52+UBE2E2 complex activates [this gene product] [SIGNOR; PMID 34199813]
UBA52+UBE2E3 complex activates [this gene product] [SIGNOR; PMID 34199813]
UBA52+UBE2G1 complex activates [this gene product] [SIGNOR; PMID 34199813]
UBA52+UBE2G2 complex activates [this gene product] [SIGNOR; PMID 34199813]
UBA52+UBE2H complex activates [this gene product] [SIGNOR; PMID 34199813]
UBA52+UBE2I complex activates [this gene product] [SIGNOR; PMID 34199813]
UBA52+UBE2J1 complex activates [this gene product] [SIGNOR; PMID 34199813]
UBA52+UBE2J2 complex activates [this gene product] [SIGNOR; PMID 34199813]
UBA52+UBE2K complex activates [this gene product] [SIGNOR; PMID 34199813]
UBA52+UBE2L3 complex activates [this gene product] [SIGNOR; PMID 34199813]
UBA52+UBE2L5 complex activates [this gene product] [SIGNOR; PMID 34199813]
UBA52+UBE2L6 complex activates [this gene product] [SIGNOR; PMID 34199813]
UBA52+UBE2M complex activates [this gene product] [SIGNOR; PMID 34199813]
UBA52+UBE2N complex activates [this gene product] [SIGNOR; PMID 34199813]
UBA52+UBE2NL complex activates [this gene product] [SIGNOR; PMID 34199813]
UBA52+UBE2Q1 complex activates [this gene product] [SIGNOR; PMID 34199813]
UBA52+UBE2Q2 complex activates [this gene product] [SIGNOR; PMID 34199813]
UBA52+UBE2R2 complex activates [this gene product] [SIGNOR; PMID 34199813]
UBA52+UBE2S complex activates [this gene product] [SIGNOR; PMID 34199813]
UBA52+UBE2T complex activates [this gene product] [SIGNOR; PMID 34199813]
UBA52+UBE2U complex activates [this gene product] [SIGNOR; PMID 34199813]
UBA52+UBE2V1 complex activates [this gene product] [SIGNOR; PMID 34199813]
UBA52+UBE2V2 complex activates [this gene product] [SIGNOR; PMID 34199813]
UBA52+UBE2W complex activates [this gene product] [SIGNOR; PMID 34199813]
UBA52+UBE2Z complex activates [this gene product] [SIGNOR; PMID 34199813]
UBB+UBE2A complex activates [this gene product] [SIGNOR; PMID 34199813]
UBB+UBE2B complex activates [this gene product] [SIGNOR; PMID 34199813]
UBB+UBE2C complex activates [this gene product] [SIGNOR; PMID 34199813]
UBB+UBE2D1 complex activates [this gene product] [SIGNOR; PMID 34199813]
UBB+UBE2D2 complex activates [this gene product] [SIGNOR; PMID 34199813]
UBB+UBE2D3 complex activates [this gene product] [SIGNOR; PMID 34199813]
UBB+UBE2D4 complex activates [this gene product] [SIGNOR; PMID 34199813]
UBB+UBE2E1 complex activates [this gene product] [SIGNOR; PMID 34199813]
UBB+UBE2E2 complex activates [this gene product] [SIGNOR; PMID 34199813]
UBB+UBE2E3 complex activates [this gene product] [SIGNOR; PMID 34199813]
UBB+UBE2G1 complex activates [this gene product] [SIGNOR; PMID 34199813]
UBB+UBE2G2 complex activates [this gene product] [SIGNOR; PMID 34199813]
UBB+UBE2H complex activates [this gene product] [SIGNOR; PMID 34199813]
UBB+UBE2I complex activates [this gene product] [SIGNOR; PMID 34199813]
UBB+UBE2J1 complex activates [this gene product] [SIGNOR; PMID 34199813]
UBB+UBE2J2 complex activates [this gene product] [SIGNOR; PMID 34199813]
UBB+UBE2K complex activates [this gene product] [SIGNOR; PMID 34199813]
UBB+UBE2L3 complex activates [this gene product] [SIGNOR; PMID 34199813]
UBB+UBE2L5 complex activates [this gene product] [SIGNOR; PMID 34199813]
UBB+UBE2L6 complex activates [this gene product] [SIGNOR; PMID 34199813]
UBB+UBE2M complex activates [this gene product] [SIGNOR; PMID 34199813]
UBB+UBE2N complex activates [this gene product] [SIGNOR; PMID 34199813]
UBB+UBE2NL complex activates [this gene product] [SIGNOR; PMID 34199813]
UBB+UBE2Q1 complex activates [this gene product] [SIGNOR; PMID 34199813]
UBB+UBE2Q2 complex activates [this gene product] [SIGNOR; PMID 34199813]
UBB+UBE2R2 complex activates [this gene product] [SIGNOR; PMID 34199813]
UBB+UBE2S complex activates [this gene product] [SIGNOR; PMID 34199813]
UBB+UBE2T complex activates [this gene product] [SIGNOR; PMID 34199813]
UBB+UBE2U complex activates [this gene product] [SIGNOR; PMID 34199813]
UBB+UBE2V1 complex activates [this gene product] [SIGNOR; PMID 34199813]
UBB+UBE2V2 complex activates [this gene product] [SIGNOR; PMID 34199813]
UBB+UBE2W complex activates [this gene product] [SIGNOR; PMID 34199813]
UBB+UBE2Z complex activates [this gene product] [SIGNOR; PMID 34199813]
UBC+UBE2A complex activates [this gene product] [SIGNOR; PMID 34199813]
UBC+UBE2B complex activates [this gene product] [SIGNOR; PMID 34199813]
UBC+UBE2C complex activates [this gene product] [SIGNOR; PMID 34199813]
UBC+UBE2D1 complex activates [this gene product] [SIGNOR; PMID 34199813]
UBC+UBE2D2 complex activates [this gene product] [SIGNOR; PMID 34199813]
UBC+UBE2D3 complex activates [this gene product] [SIGNOR; PMID 34199813]
UBC+UBE2D4 complex activates [this gene product] [SIGNOR; PMID 34199813]
UBC+UBE2E1 complex activates [this gene product] [SIGNOR; PMID 34199813]
UBC+UBE2E2 complex activates [this gene product] [SIGNOR; PMID 34199813]
UBC+UBE2E3 complex activates [this gene product] [SIGNOR; PMID 34199813]
UBC+UBE2G1 complex activates [this gene product] [SIGNOR; PMID 34199813]
UBC+UBE2G2 complex activates [this gene product] [SIGNOR; PMID 34199813]
UBC+UBE2H complex activates [this gene product] [SIGNOR; PMID 34199813]
UBC+UBE2I complex activates [this gene product] [SIGNOR; PMID 34199813]
UBC+UBE2J1 complex activates [this gene product] [SIGNOR; PMID 34199813]
UBC+UBE2J2 complex activates [this gene product] [SIGNOR; PMID 34199813]
UBC+UBE2K complex activates [this gene product] [SIGNOR; PMID 34199813]
UBC+UBE2L3 complex activates [this gene product] [SIGNOR; PMID 34199813]
UBC+UBE2L5 complex activates [this gene product] [SIGNOR; PMID 34199813]
UBC+UBE2L6 complex activates [this gene product] [SIGNOR; PMID 34199813]
UBC+UBE2M complex activates [this gene product] [SIGNOR; PMID 34199813]
UBC+UBE2N complex activates [this gene product] [SIGNOR; PMID 34199813]
UBC+UBE2NL complex activates [this gene product] [SIGNOR; PMID 34199813]
UBC+UBE2Q1 complex activates [this gene product] [SIGNOR; PMID 34199813]
UBC+UBE2Q2 complex activates [this gene product] [SIGNOR; PMID 34199813]
UBC+UBE2R2 complex activates [this gene product] [SIGNOR; PMID 34199813]
UBC+UBE2S complex activates [this gene product] [SIGNOR; PMID 34199813]
UBC+UBE2T complex activates [this gene product] [SIGNOR; PMID 34199813]
UBC+UBE2U complex activates [this gene product] [SIGNOR; PMID 34199813]
UBC+UBE2V1 complex activates [this gene product] [SIGNOR; PMID 34199813]
UBC+UBE2V2 complex activates [this gene product] [SIGNOR; PMID 34199813]
UBC+UBE2W complex activates [this gene product] [SIGNOR; PMID 34199813]
UBC+UBE2Z complex activates [this gene product] [SIGNOR; PMID 34199813]
E2F4 (Transcription factor E2F4) regulates transcription of [this gene product] [HOCOMOCO, PAZAR, DoRothEA confidence C; PMID 21247883]
SMARCA4 (SWI/SNF-related matrix-associated actin-dependent regulator of chromatin subfamily A member 4) regulates transcription of [this gene product] [PAZAR; PMID 19505939]
hsa-miR-214 targets the mRNA of [this gene product] [miRTarBase; PMID 32462942]

Intercellular roles and location: intracellular
SignaLink pathways: Notch

Target: MIB2
Identifier: Q96AX9
Protein name: E3 ubiquitin-protein ligase MIB2